L-Arginyl-protein (cpd19194) in ModelSEED biochemistry

formula C10H19N6O4R2, charge 1

Synonyms: L-arginyl-[protein]

KEGG C16739

Formed in:
- Protein + L-Arginyl-tRNA <=> tRNA(Arg) + L-Arginyl-protein (rxn39429)
- H2O + N(omega)-(ADP-D-ribosyl)-L-arginyl-[protein] <=> ADPribose + L-Arginyl-protein (rxn48937)
- H2O + N(omega)-phospho-L-arginyl-[protein] <=> Phosphate + L-Arginyl-protein (rxn51720)
- H2O + N(omega)-(1-hydroxy-2-oxopropyl)-L-arginyl-[protein] <=> H+ + Lactate + L-Arginyl-protein (rxn52816)
- H2O + N(omega)-(1-hydroxy-2-oxoethyl)-L-arginyl-[protein] <=> H+ + Glycolate + L-Arginyl-protein (rxn54239)
- 2 O2 + 2 2-Oxoglutarate + N(omega),N(omega)'-dimethyl-L-arginyl-[protein] <=> 2 CO2 + 2 Succinate + 2 Formaldehyde + L-Arginyl-protein (rxn54451)
- O2 + 2-Oxoglutarate + N(omega)-methyl-L-arginyl-[protein] <=> CO2 + Succinate + Formaldehyde + L-Arginyl-protein (rxn54453)
- 2 O2 + 2 2-Oxoglutarate + N(omega),N(omega)-dimethyl-L-arginyl-[protein] <=> 2 CO2 + 2 Succinate + 2 Formaldehyde + L-Arginyl-protein (rxn54475)
Consumed in:
- H2O + L-Arginyl-protein <=> NH3 + L-citrullyl-[protein] (rxn49187)
- NAD + L-Arginyl-protein <=> H+ + Nicotinamide + N(omega)-(ADP-D-ribosyl)-L-arginyl-[protein] (rxn49261)
- ATP + L-Arginyl-protein <=> ADP + H+ + N(omega)-phospho-L-arginyl-[protein] (rxn51721)
- 2 S-Adenosyl-L-methionine + L-Arginyl-protein <=> 2 S-Adenosyl-homocysteine + 2 H+ + N(omega),N(omega)-dimethyl-L-arginyl-[protein] (rxn52550)
- S-Adenosyl-L-methionine + L-Arginyl-protein <=> S-Adenosyl-homocysteine + H+ + N(omega)-methyl-L-arginyl-[protein] (rxn52551)
- 2 S-Adenosyl-L-methionine + L-Arginyl-protein <=> 2 S-Adenosyl-homocysteine + 2 H+ + N(omega),N(omega)'-dimethyl-L-arginyl-[protein] (rxn52553)
- S-Adenosyl-L-methionine + L-Arginyl-protein <=> S-Adenosyl-homocysteine + H+ + N(5)-methyl-L-arginyl-[protein] (rxn52555)
- NADP + L-Arginyl-protein <=> H+ + Nicotinamide + N(omega)-(2'-phospho-ADP-D-ribosyl)-L-arginyl-[protein] (rxn53782)
- O2 + 2-Oxoglutarate + L-Arginyl-protein <=> CO2 + Succinate + (3R)-3-hydroxy-L-arginyl-[protein] (rxn54149)
- 2-Oxopropanal + L-Arginyl-protein <=> N(omega)-(1-hydroxy-2-oxopropyl)-L-arginyl-[protein] (rxn54236)
- Glyoxal + L-Arginyl-protein <=> N(omega)-(1-hydroxy-2-oxoethyl)-L-arginyl-[protein] (rxn54242)
- 2-Oxopropanal + L-Arginyl-protein + L-cysteinyl-[protein] <=> 2 H2O + H+ + N(5)-[4-(S-L-cysteinyl-[protein])-5-methyl-1H-imidazol-2-yl]-L-ornithinyl-[protein] (rxn55006)
- UDP-N-acetylglucosamine + L-Arginyl-protein <=> UDP + H+ + N(omega)-(N-acetyl-beta-D-glucosaminyl)-L-arginyl-[protein] (rxn56129)
- dTDP-rhamnose + L-Arginyl-protein <=> H+ + dTDP + N(omega)-(alpha-L-rhamnosyl)-L-arginyl-[protein] (rxn56144)
- NAD + L-Arginyl-protein <=> NH3 + H+ + Nicotinamide + ADP-riboxanated L-argininyl-[protein] (rxn56723)